IL13RA1: innate immunity interactions
Curated in InnateDB. Organism: Homo sapiens.

- Complex of 3 interactors (physical association). protein cross-linking with a bifunctional reagent, fibroblast, PMID 8910586; x-ray crystallography, PMID 18243101
- IL13 interacts with IL13RA1 (physical association). saturation binding, PMID 9013879; competition binding, epithelial cell, ovary cell line, PMID 11313257; surface plasmon resonance array, fibroblast, PMID 16751391
- IL13RA1 interacts with ELAVL1 (physical association; IL13RA1 rna). anti bait coimmunoprecipitation, epithelial cell, cervical cancer cell line, PMID 19322201
- IL13RA1 interacts with TRAF3IP1 (physical association). anti tag coimmunoprecipitation, embryonic kidney cell line, PMID 12935900
- IL2RG physically interacts with IL13RA1 (physical interaction). coimmunoprecipitation, myofibroblast cell, lung, PMID 12207328
- MIR155 interacts with IL13RA1 (transcriptional regulation; MIR155 rna, IL13RA1 rna). enzymatic study, monocyte, peripheral blood, PMID 21097505
- TYK2 interacts with IL13RA1 (physical association). affinity chromatography technology, PMID 10409622; unspecified method, monocyte, PMID 12223527